AGRN (Homo sapiens): relations recorded in Comparative Toxicogenomics Database
Pathway Commons computed the links between genes from records about chemicals. Many just mean that two genes share a chemical or a treatment in the cited papers.

AGRN controls expression of BAX [PMID 36620879]; BCL2 [PMID 36620879]; CTNNB1 [PMID 36620879]; MYC [PMID 36620879].
AGRN has its expression controlled by FGF2 [PMID 37664457]; INS [PMID 28628672]; NAT10 [PMID 35877022].
AGRN has its state changed by FLOT1 [PMID 22669515, 25895662]; FLOT2 [PMID 22669515, 25895662].
AGRN is affected by 2,2',4,4'-Tetrabromodiphenyl ether [PMID 31675489]; 2,4,6-tribromophenol [PMID 31675489]; 2,4-dibromophenyl 2,4,6-tribromophenyl ether [PMID 31675489]; 3-isobutyl-1-methyl-7H-xanthine [PMID 28628672]; 4,4'-sulfonyldiphenol [PMID 31601247]; 4-\{[(5,5,8,8-tetramethyl-5,6,7,8-tetrahydronaphthalen-2-yl)carbonyl]amino\}benzoic acid [PMID 16982809]; 5-aza-2'-deoxycytidine [PMID 17330099]; Arsenic [PMID 25304211]; Resveratrol [PMID 23557933]; Rosiglitazone [PMID 16982809, 25596134]; Selenium [PMID 19244175]; Vitamin E [PMID 19244175]; acrolein [PMID 32699268]; acrylamide [PMID 32763439]; alpha-pinene [PMID 32699268]; atrazine [PMID 22378314]; benzo[a]pyrene [PMID 27901495]; biochanin A [PMID 12111696]; bisphenol A [PMID 25181051, 30903817, 31601247]; bisphenol F [PMID 28628672]; bortezomib [PMID 20977926]; butan-1-ol [PMID 29432896]; butanal [PMID 26079696]; cadmium dichloride [PMID 19010381, 25596134]; camptothecin [PMID 17374387].
AGRN is affected by chloroacetaldehyde [PMID 25596134]; cidofovir anhydrous [PMID 25596134]; cisplatin [PMID 25596134]; clodronic acid [PMID 25596134]; cyclosporin A [PMID 25596134, 27989131]; daunorubicin [PMID 17374387]; dexamethasone [PMID 25047013, 28628672]; dioxygen [PMID 24205000, 25596134]; ethyl methanesulfonate [PMID 23649840]; etoposide [PMID 17374387]; fulvestrant [PMID 31601247]; gold molecular entity [PMID 34973136]; ifosfamide [PMID 25596134]; indometacin [PMID 28628672]; ivermectin [PMID 32959892]; methyl methanesulfonate [PMID 23649840]; methylarsonous acid [PMID 23876855]; ozone [PMID 32699268]; perfluorooctanoic acid [PMID 26879310]; ribonucleotide; sarin [PMID 19522546]; silicon dioxide [PMID 25895662]; sodium arsenite [PMID 17879257, 34032870]; titanium dioxide [PMID 34973136]; trichostatin A [PMID 28542535].
AGRN is affected by valproic acid [PMID 19101580, 29154799]; volatile organic compound [PMID 32699268]; vorinostat [PMID 17330099]; zoledronic acid [PMID 28871336].